SynGO synapse annotation of Vhl
Organism: Mus musculus
Type: Gene Ontology causal activity model
Rationale: Complicated story: Egl nine homolog 1; PHD2 is a oxygen sensor that is known to hydroxylate proline residues in target proteins. The E3 ubiquitin ligase von Hippel-Lindau (VHL) is known to ubiquitinate these hydroxylated proteins triggering proteasomal degradation. This paper shows that Egl nine homolog 1; PHD2 is involved in the remodelling of dendritic spines. This remodeling involves proline-hydroxylation of Filamin and its degradation via VHL. Fig.3: "Phd2 Silencing Impairs Dendritic Spine Maturation" - "At 14 DIV, Phd2 silencing reduced dendritic protrusion density and the frequency of spines with a head, whereas it increased protrusion length (Figures 3C, 3D, and 3G-3I). Hypoxia did not further alter these parameters in Phd2-silenced MHNs (Figures 3E-3I)...Phd2 silencing also impaired synaptic density, as revealed by the reduced number of vGlut1+/PSD-95+ co-clusters (Figures 3J-3L) and synaptophysin+ clusters (Figures S4M-S4Q)." Fig.3: "Loss of PHD2 Impairs Dendritic Spine Maturation" - "Compared with control RFP+ neurons, YFP+ or CFP+ PHD2-deficient cells had reduced protrusion density and increased protrusion length (Figure S4U). Similar results were obtained in MNHs from mice lacking PHD2 in neurons (PHD2NKO) (Figures 3M-3Q; Figure S4V). " - "Thus, PHD2-mediated hydroxylation is required to induce dendritic spine maturation." Fig.3: "Phd2 Regulates Dendritic Spine and Synaptic Density In Vivo" - "Analysis of dendritic spines in the hippocampal CA1 region on postnatal day 15 (P15) revealed that spine density was reduced in shPhd2 neurons in vivo (Figure 3T; Figures S6A and S6B)." Fig.4: - "FLNA Is Expressed in Dendritic Filopodia and Spines" - "FLNA Is Stabilized by Hypoxia, DMOG, or PHD2 Knockdown" Fig.5: - "PHD2 Interacts with Domains D21-D23 of FLNA" - "PHD2 Hydroxylates Proline Residues P2309 and P2316 in FLNA" Fig.6: - "VHL Regulates FLNA Protein Levels" - "Taken together, our results suggest that hydroxylation of P2309, P2316, and possibly P2312 was required for the interaction of FLNA with VHL." - "VHL Ubiquitinates FLNA" Fig.7: - "FLNA Levels Determine Dendritic Spine Morphology" - "We explored whether Flna silencing reverted the phenotype induced by silencing Phd2. We co-transfected MHNs with tdT together with scr or Flna-specific shRNA (shFlna) alone or together with shPhd2. shFlna reduced FLNA protein levels by 59% ± 8% (n = 3, p < 0.05). Silencing of Flna in MHNs alone increased protrusion length without affecting the protrusion density or the number of spines with a head (Figures 7M-7S). However, in Phd2-silenced MHNs, Flna silencing largely prevented the switch to a more immature spine phenotype (Figures 7M-7S). Thus, FLNA is required for the spine morphology changes induced by PHD2 knockdown." Suppl.Fig.9: "Notably, 14-DIV MHNs of E15.5 VHLNKO mice (containing higher levels of endogenous FLNA) also showed more immature dendritic spines (Figures S9G and S9H).. Experimental description: - "We prepared postsynaptic density (PSD) fractions from 2-week-old wild-type (WT) mice" - Dissociated cultures are of rat and mouse species (both were tested and reported to give comparable results)
Gene products: Vhl

Annotated activities:
1. activity of Vhl [PMID 26972007]
   part of: regulation protein catabolic process at postsynapse (occurs in glutamatergic synapse (part of hippocampal formation)) [PMID 26972007]